# Mucin-12 (gene MUC12, UniProt Q9UKN1, HMDBP14476); also called MUC-12, Mucin-11, MUC-11

Organism: Homo sapiens
Specific function: Involved in epithelial cell protection, adhesion modulation, and signaling. May be involved in epithelial cell growth regulation. Stimulated by both cytokine TNF-alpha and TGF-beta in intestinal epithelium.
Domains: SEA (PF01390)

## Associated metabolites
TGF-beta

## Gene Ontology
Biological process: regulation of cell growth; O-glycan processing; stimulatory C-type lectin receptor signaling pathway
Cellular component: plasma membrane; integral to plasma membrane; Golgi lumen

## References
PMID 12853948, PMID 11341784, PMID 10463611, PMID 15953034, PMID 15943821, PMID 17058067